EC 3.1.1.3: triacylglycerol lipase (BRENDA) (part 23 of 23)
Reaction: triacylglycerol + H2O = diacylglycerol + a carboxylate

Protein in Pseudomonas aeruginosa PAC1R: studied in [Jaeger 1992, Jaeger 1993]
Substrates and products in Pseudomonas aeruginosa PAC1R: 4-nitrophenyl palmitate + H2O -> 4-nitrophenol + palmitate [Jaeger 1992]; triacetin + H2O -> diacetin + acetate [Jaeger 1993]; tripropionin + H2O -> dipropionin + propionate [Jaeger 1993]

Protein in Rhizopus arrhizus WPG: Liprbs-1 (Q2QFX1) (fragment; noninduced lipase ROLw) [Salah 2006]
Substrates and products in Rhizopus arrhizus WPG: ROLw is unable to hydrolyse triacylglycerols in the presence of high concentration of bile salts, it is a serine enzyme [Salah 2006]; olive oil + H2O -> ? [Salah 2006]; tributyrin + H2O -> dibutyrin + butyrate [Salah 2006]

Protein in Priestia megaterium AKG-1: isolated from soil samples collected from Kargil region [Sekhon 2005]
Substrates and products in Priestia megaterium AKG-1: 3-acetoxy beta-lactam + H2O -> ? (stereospecificity in hydrolysis of 3-acetoxy beta-lactam) [Sekhon 2005]; 4-nitrophenyl laurate + H2O -> 4-nitrophenol + laurate [Sekhon 2005]; tributyrin + H2O -> dibutyrin + butyrate [Sekhon 2005]

Protein in Bacillus cereus C71: studied in [Chen 2007]
Substrates and products in Bacillus cereus C71: (R,S)-flurbiprofen ethyl ester + H2O -> (S)-flurbiprofen ethyl ester + (R)-flurbiprofen + ethanol (enantioselective reaction) [Chen 2007]; ethyl 2-arylpropanoate + H2O -> ethanol + (R)-2-arylpropanoate [Chen 2007]; substrate specificity, the enantioselective lipase hydrolyzes 4-nitrophenyl esters with acyl chain lengths between C4 and C12, and shows high enantioselectivity toward the R-isomer of ethyl 2-arylpropanoate, overview [Chen 2007]

Protein in Ephestia kuehniella / Epiphyas postvittana / Galleria mellonella / Helicoverpa armigera / Plodia interpunctella / Tineola bisselliella: studied in [Christeller 2011]
Source tissue in Ephestia kuehniella / Epiphyas postvittana / Galleria mellonella / Helicoverpa armigera / Plodia interpunctella / Tineola bisselliella: midgut (larval midgut) [Christeller 2011]
Application in Ephestia kuehniella / Epiphyas postvittana / Galleria mellonella / Helicoverpa armigera / Plodia interpunctella / Tineola bisselliella: the galactolipase/triacylglycerol lipase ratio can be used to classify phytophagy in lepidopterans [Christeller 2011]
Names used in Ephestia kuehniella / Epiphyas postvittana / Galleria mellonella / Helicoverpa armigera / Plodia interpunctella / Tineola bisselliella: digestive lipase [Christeller 2011]

Protein in Trichosporon asahii MSR54: studied in [Kumari 2015]
Natural substrates and products in Trichosporon asahii MSR54: triacylglycerol + H2O -> diacylglycerol + a carboxylate [Kumari 2015]
Substrates and products in Trichosporon asahii MSR54: 4-nitrophenyl palmitate + H2O -> 4-nitrophenol + palmitate [Kumari 2015]; the enzyme reveals mid- to long- chain specificity for 4-nitrophenyl esters and triacylglycerols, with highest specificity on C-12 followed by C-14, C-16, and C-18. The enzyme shows (S)-selectivity in 1,4-dioxane and 2-propanol and (R)-selectivity in hexane during chiral separation of (+/-)1-phenylethanol by esterification [Kumari 2015]

Protein in Saccharomyces cerevisiae TM: studied in [Ploier 2013]
Natural substrates and products in Saccharomyces cerevisiae TM: triacylglycerol + H2O -> diacylglycerol + a carboxylate [Ploier 2013]
Substrates and products in Saccharomyces cerevisiae TM: 4-nitrophenyl acetate + H2O -> 4-nitrophenol + acetate [Ploier 2013]; 4-nitrophenyl butyrate + H2O -> 4-nitrophenol + butyrate [Ploier 2013]

Protein in Geotrichum candidum IMI 387428: studied in [Loo 2014]
Natural substrates and products in Geotrichum candidum IMI 387428: triacylglycerol + H2O -> diacylglycerol + a carboxylate [Loo 2014]
Substrates and products in Geotrichum candidum IMI 387428: linolenic acid and behenic acid are not hydrolysed [Loo 2014]; palm olein + H2O -> oleic acid + ? [Loo 2014]

Protein in Trichoderma reesei QM6a: TRIREDRAFT_60489 (G0RH85) [Roussel 2014]
Substrates and products in Trichoderma reesei QM6a: olive oil + H2O -> ? [Roussel 2014]; tributyrin + 3 H2O -> glycerol + 3 butyrate [Roussel 2014]; vinyl butyrate + H2O -> ? [Roussel 2014]

Protein in Penicillium roqueforti IAM7268: studied in [Sharma 2001]
Substrates and products in Penicillium roqueforti IAM7268: highly specific for short-chain fatty acids esters [Sharma 2001]; tributyrin + H2O -> dibutyrin + butyrate [Sharma 2001]

Protein in Pseudomonas sp. KM1-56: studied in [Sharma 2001]
Substrates and products in Pseudomonas sp. KM1-56: enantioselective transesterification of 2-phenoxy-1-propanol [Sharma 2001]; tributyrin + H2O -> dibutyrin + butyrate [Sharma 2001]

Protein in Bacillus sp. (in: Bacteria) RSJ-1: thermostable alkaline lipase [Sharma 2002]
Substrates and products in Bacillus sp. (in: Bacteria) RSJ-1: 4-nitrophenyl butyrate + H2O -> 4-nitrophenol + butyrate [Sharma 2002]; triolein + H2O -> diolein + oleate [Sharma 2002]

Protein in Pseudomonas aeruginosa YS-7: studied in [Shabtai 1992]
Substrates and products in Pseudomonas aeruginosa YS-7: 4-nitrophenyl laurate + H2O -> 4-nitrophenol + laurate (high activity in a water-restricted environment containing a water content of 0.5-1% w/w) [Shabtai 1992]; soybean oil + H2O -> ? (concentrated soybean oil, high activity in a water-restricted environment containing a water content of 0.5-1% w/w) [Shabtai 1992]

Protein in Mycobacterium tuberculosis H37Rv: P77909 (diverse genes encoding lipases with lipY encoding the enzyme with the highest activity, overview) [Deb 2006]
Substrates and products in Mycobacterium tuberculosis H37Rv: diolein + H2O -> 1-oleoyl-sn-glycerol + oleate [Deb 2006]; triolein + H2O -> diolein + oleate [Deb 2006]

Protein in Pseudomonas aeruginosa PAO 2302: gene LIP [Wohlfarth 1988]
Substrates and products in Pseudomonas aeruginosa PAO 2302: the extracellular enzyme form is an exo-enzyme [Wohlfarth 1988]; trimyristin + H2O -> dimyristin + myristate [Wohlfarth 1988]

Protein in Pseudomonas aeruginosa EF2: studied in [Gilbert 1992, Gilbert 1991]
Substrates and products in Pseudomonas aeruginosa EF2: triolein + H2O -> diolein + oleate (olive oil with predominantly triolein, regiospecificity for the 1- and 3-oleoyl residues) [Gilbert 1992, Gilbert 1991]; the enzyme also shows 8fold lower esterase activity with 4-nitrophenyl acetate and Tween 80 as substrates [Gilbert 1991]

Protein in Bacillus subtilis FH5: isolated from tannery wastes [Hasan 2007]
Substrates and products in Bacillus subtilis FH5: 4-nitrophenyl laurate + H2O -> 4-nitrophenol + laurate [Hasan 2007]; long-chain triacylglycerol + H2O -> diacylglycerol + a carboxylate [Hasan 2007]

Protein in Penicillium expansum PED-03: Q7LST4 (precursor; isolated from the waste of a rap oil manufactory in China) [Lianghua 2007]
Substrates and products in Penicillium expansum PED-03: (R,S)-ibuprofen + 1-propanol -> (S)-ibuprofen n-propyl ester + (R)-ibuprofen (purified enzyme in a mixture of 1-propanol-isooctane in a ratio of 3:1, the conversion of racemic ibuprofen reaches 46% with very high enantioselectivity for production of the (S)-enantiomer) [Lianghua 2007]; 4-nitrophenyl palmitate + H2O -> 4-nitrophenol + palmitate [Lianghua 2007]

Protein in Pseudomonas fluorescens B68: lipB68 (Q670W0) (isolated from soil samples of China, gene lipB68) [Luo 2006]
Substrates and products in Pseudomonas fluorescens B68: 4-nitrophenyl caprate + H2O -> 4-nitrophenol + caprate [Luo 2006]; LipB68 performs the enantioselective acylation of racemic alcohols, e.g. toluene, and effectively catalyzes the transesterification of both alpha-phenylethanol and alpha-phenylpropanol at 20°C with high enantioselectivity, overview [Luo 2006]

Protein in Pseudomonas aeruginosa MTCC 5113: isolated from the soil [Singh 2007]
Substrates and products in Pseudomonas aeruginosa MTCC 5113: 4-nitrophenyl palmitate + H2O -> 4-nitrophenol + palmitate [Singh 2007]; trans-3-(4-methoxyphenyl) glycidic acid methyl ester + H2O -> ? (i.e. (+-)-methyl trans-3(4-methoxyphenyl) glycidate, the substrate is a key intermediate in the synthesis of cardiovascular drug, diltiazem) [Singh 2007]

Protein in Weizmannia coagulans MTCC-6375: studied in [Kanwar 2006]
Substrates and products in Weizmannia coagulans MTCC-6375: 4-nitrophenyl octanoate + H2O -> 4-nitrophenol + octanoate [Kanwar 2006]; 4-nitrophenyl palmitate + H2O -> 4-nitrophenol + palmitate [Kanwar 2006]

Protein in Yarrowia lipolytica AS 2.1216: LIP8 (Q872L3), LIP7 (Q872L4) (LIP8 (Q872L3): LIPY8; LIP7 (Q872L4): LipY7p) [Song 2006]
Substrates and products in Yarrowia lipolytica AS 2.1216: 4-nitrophenyl laurate + H2O -> 4-nitrophenol + laurate [Song 2006]; substrate specificity of LipY8p, overview [Song 2006]

Protein in Acinetobacter sp. MTCC 6816: studied in [Saisubramanian 2008]
Substrates and products in Acinetobacter sp. MTCC 6816: 4-nitrophenyl laurate + H2O -> 4-nitrophenol + laurate [Saisubramanian 2008]; olive oil + H2O -> ? [Saisubramanian 2008]

Protein in Aspergillus niger NCIM 1207: studied in [Mhetras 2008]
Substrates and products in Aspergillus niger NCIM 1207: 4-nitrophenyl palmitate + H2O -> 4-nitrophenol + palmitate [Mhetras 2008]; triolein + H2O -> 1,2-diolein + oleate [Mhetras 2008]

Protein in Burkholderia sp. GXU56: studied in [Wei 2008]
Substrates and products in Burkholderia sp. GXU56: 4-nitrophenyl butyrate + H2O -> 4-nitrophenol + butyrate [Wei 2008]; methyl (R)-mandelate + H2O -> (R)-mandelic acid + methanol [Wei 2008]

Organism in unnamed organism: no activity in Marinovum algicola [Lafay 1995]; no activity in Marinovum algicola ATCC 51442 [Lafay 1995]; no activity in Phaeobacter gallaeciensis BS107 [Ruiz-Ponte 1998]

Protein in Fervidobacterium changbaicum CBS-1: studied in [Cai 2011]
Substrates and products in Fervidobacterium changbaicum CBS-1: 4-nitrophenyl caproate + H2O -> 4-nitrophenol + caproate [Cai 2011]; tricaprylin + H2O -> dicaprylin + caprylate [Cai 2011]

Protein in Geobacillus sp. ARM: studied in [Ebrahimpour 2011]
Substrates and products in Geobacillus sp. ARM: the lipase hydrolyzes triacylglycerol to produce 1,2-diacylglycerol (with yield of 50.2%) and 2-monoacylglycerol (with yield of 14.0%) as main products and free fatty acids [Ebrahimpour 2011]; triolein + H2O -> ? (cleavage occurs only at the Sn-1 and Sn-3 positions) [Ebrahimpour 2011]

Protein in Burkholderia cepacia ATCC 21808: lip (P22088) (i.e. Pseudomonas cepacia) [Kordel 1991, Schrag 1997]
Substrates and products in Burkholderia cepacia ATCC 21808: substrate specificity for saturated fatty acids from C6 to C12 and unsaturated long-chain fatty acids. Monoglycerides are hydrolyzed very slowly [Kordel 1991]; triolein + H2O -> diolein + oleate [Kordel 1991]

Protein in Cupriavidus necator H16 / ATCC 23440 / NCIB 10442 / S-10-1: studied in [Lu 2013]
Substrates and products in Cupriavidus necator H16 / ATCC 23440 / NCIB 10442 / S-10-1: 4-nitrophenyl palmitate + H2O -> 4-nitrophenol + palmitate [Lu 2013]; LipA is a non-specific lipase able to act at random for the complete breakdown of triacylglycerols [Lu 2013]

Protein in Staphylococcus aureus FN 37: studied in [Rollof 1987]
Substrates and products in Staphylococcus aureus FN 37: trioleoylglycerol + H2O -> oleic acid + ? [Rollof 1987]

Protein in Serratia marcescens Sr41 8000: Sr41 8000 [Matsumane 1994]
Substrates and products in Serratia marcescens Sr41 8000: 3-(4-methoxyphenyl)glycidic acid methyl ester + H2O -> (2R,3S)-3-(4-methoxyphenyl)glycidic acid methyl ester + (2S,3R)-3-(4-methoxyphenyl)glycidic acid + methanol [Matsumane 1994]

Protein in Burkholderia multivorans RG2: Q5MAI6 (fragment, LipA; gene lipA) [Gupta 2005]
Substrates and products in Burkholderia multivorans RG2: 4-nitrophenyl palmitate + H2O -> 4-nitrophenol + palmitate [Gupta 2005]

Protein in Thermus thermophilus HB27 / ATCC BAA-163 / DSM 7039: studied in [Fucinos 2005]
Substrates and products in Thermus thermophilus HB27 / ATCC BAA-163 / DSM 7039: 4-nitrophenyl laurate + H2O -> 4-nitrophenol + laurate [Fucinos 2005]

Protein in Pseudomonas aeruginosa PAC 1R: studied in [Jaeger 1991]
Natural substrates and products in Pseudomonas aeruginosa PAC 1R: the extracellular enzyme inhibits the chemotaxis and chemiluminescence of monocytes, but has little effect on neutrophils, in human peripheral blood contributing to pathogenesis, overview [Jaeger 1991]

Protein in Pseudomonas fluorescens B52: gene LIP [Duong 1994]
Substrates and products in Pseudomonas fluorescens B52: tributyrin + H2O -> dibutyrin + butyrate [Duong 1994]

Protein in Pseudomonas fluorescens SIK W1: studied in [Kim 2005]
Natural substrates and products in Pseudomonas fluorescens SIK W1: the enzyme is responsible for the spoilage of milk [Kim 2005]

Protein in Pseudomonas aeruginosa Ps-x: two extracellular isozymes [Saeed 2005]
Substrates and products in Pseudomonas aeruginosa Ps-x: 4-nitrophenyl palmitate + H2O -> 4-nitrophenol + palmitate [Saeed 2005]

Protein in Pseudomonas aeruginosa MTCC-2297: studied in [Saminathan 2008]
Natural substrates and products in Pseudomonas aeruginosa MTCC-2297: lipases catalyze the hydrolysis of neutral lipids in biological systems performing three reactions: hydrolysis of ester in aqueous solutions, esterification in organic solvents, and transesterification between ester and acyl group donor with a wide substrate specificiy, e.g. lipids, sugars, alcohols, acids, and esters [Saminathan 2008]

Protein in Bacillus cereus C(7): studied in [Dutta 2009]
Substrates and products in Bacillus cereus C(7): olive oil + H2O -> ? [Dutta 2009]

Protein in Aeromonas sp. LPB 4: studied in [Joseph 2008]
Substrates and products in Aeromonas sp. LPB 4: medium chain acyl group p-nitrophenyl esters are good substrate, increased activity with detergents [Joseph 2008]

Protein in Pseudomonas sp. B11-1 / Pseudomonas sp. KB700A: studied in [Joseph 2008]
Substrates and products in Pseudomonas sp. B11-1 / Pseudomonas sp. KB700A: p-nitrophenyl caprate + H2O -> p-nitrophenol + caprate (highest activity with p-nitrophenyl caprate) [Joseph 2008]

Protein in Geobacillus stearothermophilus AB-1: studied in [Abada 2008]
Substrates and products in Geobacillus stearothermophilus AB-1: tributyrin + H2O -> dibutyrin + butyrate [Abada 2008]

Protein in Streptomyces sp. CS326: studied in [Cho 2012]
Substrates and products in Streptomyces sp. CS326: 4-nitrophenyl palmitate + H2O -> 4-nitrophenol + palmitate (preferred substrate) [Cho 2012]

Protein in Pseudomonas fragi 22-39 B: 22-39 B [Nishio 1987, Takahashi 1987]

Protein in Tsukamurella paurometabola MTCC 6841: isolated from from lake Naukuchiatal, Uttaranchal state, India [Joshi 2006]

Protein in Lysinibacillus sphaericus MTCC 7526 / Microbacterium phyllosphaerae MTCC 7530 / Pseudoalteromonas sp. wp27 / Psychrobacter sp. 7195 / Psychrobacter sp. wp37: studied in [Joseph 2008]

Protein in Pseudomonas aeruginosa CS-2: studied in [Peng 2011]

Protein in Penicillium expansum PF898: Q7LST4 [Bian 2010]

Organism in Malassezia globosa: no activity in [Gao 2014]

References:
[Rollof 1987] Rollof, J.; Hedström, S.A.; Nilsson-Ehle, P. Purification and characterization of a lipase from Staphylococcus aureus (1987), Biochim. Biophys. Acta, 921, 364-369.
[Nishio 1987] Nishio, T.; Chikano, T.; Kamimura, M. Purification and some properties of lipase produced by Pseudomonas fragi 22.39 B (1987), Agric. Biol. Chem., 51, 181-186.
[Takahashi 1987] Takahashi, K.; Tamaura, Y.; Kodera, Y.; Mihama, T.; Saito, Y.; Inada, Y. Magnetic lipase active in organic solvents (1987), Biochem. Biophys. Res. Commun., 142, 291-296.
[Sharma 2001] Sharma, R.; Chisti, Y.; Banerjee, U.C. Production, purification, characterization, and applications of lipases (2001), Biotechnol. Adv., 19, 627-662.
[Sharma 2002] Sharma, R.; Soni, S.K.; Vohra, R.M.; Gupta, L.K.; Gupta, J.K. Purification and characterization of a thermostable alkaline lipase from a new thermophilic Bacillus sp. RSJ-1 (2002), Process Biochem., 37, 1075-1084.
[Matsumane 1994] Matsumane, H.; Furui, M.; Shibatani, T.; Tosa, T. Production of optically active 3-phenylglycidic acid ester by the lipase from Serratia marcescens in a hollow-fiber membrane reactor (1994), J. Ferment. Bioeng., 78, 59-63.
[Shabtai 1992] Shabtai, Y.; Daya-Mishne, N. Production, purification, and properties of a lipase from a bacterium (Pseudomonas aeruginosa YS-7) capable of growing in water-restricted environments (1992), Appl. Environ. Microbiol., 58, 174-180.
[Gupta 2005] Gupta, N.; Rathi, P.; Singh, R.; Goswami, V.K.; Gupta, R. Single-step purification of lipase from Burkholderia multivorans using polypropylene matrix (2005), Appl. Microbiol. Biotechnol., 67, 648-653.
[Jaeger 1992] Jaeger, K.E.; Adrian, F.J.; Meyer, H.E.; Hancock, R.E.W.; Winkler, U.K. Extracellular lipase from Pseudomonas aeruginosa is an amphiphilic protein (1992), Biochim. Biophys. Acta, 1120, 315-321.
[Jaeger 1993] Jaeger, K.E.; Ransac, S.; Koch, H.B.; Ferrato, F.; Dijkstra, B.W. Topological characterization and modeling of the 3D structure of lipase from Pseudomonas aeruginosa (1993), FEBS Lett., 332, 143-149.
[Deb 2006] Deb, C.; Daniel, J.; Sirakova, T.D.; Abomoelak, B.; Dubey, V.S.; Kolattukudy, P.E. A novel lipase belonging to the hormone-sensitive lipase family induced under starvation to utilize stored triacylglycerol in Mycobacterium tuberculosis (2006), J. Biol. Chem., 281, 3866-3875.
[Fucinos 2005] Fucinos, P.; Abadin, C.M.; Sanroman, A.; Longo, M.A.; Pastrana, L.; Rua, M.L. Identification of extracellular lipases/esterases produced by Thermus thermophilus HB27: Partial purification and preliminary biochemical characterisation (2005), J. Biotechnol., 117, 233-241.
[Wohlfarth 1988] Wohlfarth, S.; Winkler, U.K. Chromosomal mapping and cloning of the lipase gene of Pseudomonas aeruginosa (1988), J. Gen. Microbiol., 134, 433-440.
[Gilbert 1992] Gilbert, E.J.; Drozd, J.W.; Jones, C.W. Physiological regulation and optimization of lipase activity in Pseudomonas aeruginosa EF2 (1992), J. Gen. Microbiol., 137, 2215-2221.
[Gilbert 1991] Gilbert, E.J.; Cornish, A.; Jones, C.W. Purification and properties of extracellular lipase from Pseudomonas aeruginosa EF2 (1991), J. Gen. Microbiol., 137, 2223-2229.
[Jaeger 1991] Jaeger, K.E.; Kharazmi, A.; Hoiby, N. Extracellular lipase of Pseudomonas aeruginosa: biochemical characterization and effect on human neutrophil and monocyte function in vitro (1991), Microb. Pathog., 10, 173-182.
[Duong 1994] Duong, F.; Soscia, C.; Lazdunski, A.; Murgier, M. The Pseudomonas fluorescens lipase has a C-terminal secretion signal and is secreted by a three-component bacterial ABC-exporter system (1994), Mol. Microbiol., 11, 1117-1126.
[Kim 2005] Kim, K.R.; Kwon, D.Y.; Yoon, S.H.; Kim, W.Y.; Kim, K.H. Purification, refolding, and characterization of recombinant Pseudomonas fluorescens lipase (2005), Protein Expr. Purif., 39, 124-129.
[Hasan 2007] Hasan, F.; Shah, A.A.; Hameed, A. Purification and characterization of a mesophilic lipase from Bacillus subtilis FH5 stable at high temperature and pH (2007), Acta Biol. Hung., 58, 115-132.
[Lianghua 2007] Lianghua, T.; Liming, X.; Min, S.; Huaying, G. Purification and application of a lipase from Penicillium expansum PED-03 (2007), Appl. Biochem. Biotechnol., 142, 194-199.
[Luo 2006] Luo, Y.; Zheng, Y.; Jiang, Z.; Ma, Y.; Wei, D. A novel psychrophilic lipase from Pseudomonas fluorescens with unique property in chiral resolution and biodiesel production via transesterification (2006), Appl. Microbiol. Biotechnol., 73, 349-355.
[Joshi 2006] Joshi, G.K.; Kumar, S.; Tripathi, B.N.; Sharma, V. Purification of alkaline lipase of Corynebacterium paurometabolum MTCC 6841 isolated from lake Naukuchiatal, Uttaranchal state, India (2006), Curr. Microbiol., 52, 354-358.
[Salah 2006] Salah, R.B.; Mosbah, H.; Fendri, A.; Gargouri, A.; Gargouri, Y.; Mejdoub, H. Biochemical and molecular characterization of a lipase produced by Rhizopus oryzae (2006), FEMS Microbiol. Lett., 260, 241-248.
[Sekhon 2005] Sekhon, A.; Dahiya, N.; Tiwari, R.P.; Hoondal, G.S. Properties of a thermostable extracellular lipase from Bacillus megaterium AKG-1 (2005), J. Basic Microbiol., 45, 147-154.
[Saeed 2005] Saeed, H.M.; Zaghloul, T.I.; Khalil, A.I.; Abdelbaeth, M.T. Purification and characterization of two extracellular lipases from Pseudomonas aeruginosa Ps-x (2005), Pol. J. Microbiol., 54, 233-240.
[Singh 2007] Singh, S.; Banerjee, U.C. Purification and characterization of trans-3-(4-methoxyphenyl) glycidic acid methyl ester hydrolyzing lipase from Pseudomonas aeruginosa (2007), Process Biochem., 42, 1063-1068.
[Chen 2007] Chen, S.; Qian, L.; Shi, B. Purification and properties of enantioselective lipase from a newly isolated Bacillus cereus C71 (2007), Process Biochem., 42, 988-994.
[Kanwar 2006] Kanwar, S.S.; Ghazi, I.A.; Chimni, S.S.; Joshi, G.K.; Rao, G.V.; Kaushal, R.K.; Gupta, R.; Punj, V. Purification and properties of a novel extracellular thermotolerant metallolipase of Bacillus coagulans MTCC-6375 isolate (2006), Protein Expr. Purif., 46, 421-428.
[Song 2006] Song, H.T.; Jiang, Z.B.; Ma, L.X. Expression and purification of two lipases from Yarrowia lipolytica AS 2.1216 (2006), Protein Expr. Purif., 47, 393-397.
[Saminathan 2008] Saminathan, M.; Muthukumaresan, K.T.; Rengarajan, S.; Muthukrishnan, N.; Gautam, P. Blue native electrophoresis study on lipases (2008), Anal. Biochem., 377, 270-271.
[Saisubramanian 2008] Saisubramanian, N.; Sivasubramanian, S.; Nandakumar, N.; Indirakumar, B.; Chaudhary, N.A.; Puvanakrishnan, R. Two step purification of Acinetobacter sp. lipase and its evaluation as a detergent additive at low temperatures (2008), Appl. Biochem. Biotechnol., 150, 139-156.
[Dutta 2009] Dutta, S.; Ray, L. Production and characterization of an alkaline thermostable crude lipase from an isolated strain of Bacillus cereus C(7) (2009), Appl. Biochem. Biotechnol., 159, 142-154.
[Mhetras 2008] Mhetras, N.C.; Bastawde, K.B.; Gokhale, D.V. Purification and characterization of acidic lipase from Aspergillus niger NCIM 1207 (2008), Bioresour. Technol., 100, 1486-1490.
[Joseph 2008] Joseph, B.; Ramteke, P.W.; Thomas, G. Cold active microbial lipases: some hot issues and recent developments (2008), Biotechnol. Adv., 26, 457-470.
[Wei 2008] Wei, H.; Shi, L.; Wu, B. Production and characteristics of an enantioselective lipase from Burkholderia sp. GXU56 (2008), Chem. Eng. Technol., 31, 258-264.
[Abada 2008] Abada, E.A. Production and characterization of a mesophilic lipase isolated from Bacillus stearothermophilus AB-1 (2008), Pak. J. Biol. Sci., 11, 1100-1106.
[Lafay 1995] Lafay, B.; Ruimy, R.; de Traubenberg, C.R.; Breittmayer, V.; Gauthier, M.J.; Christen, R. Roseobacter algicola sp. nov., a new marine bacterium isolated from the phycosphere of the toxin-producing dinoflagellate Prorocentrum lima (1995), Int. J. Syst. Bacteriol., 45, 290-296.
[Ruiz-Ponte 1998] Ruiz-Ponte, C.; Cilia, V.; Lambert, C.; Nicolas, J.L. Roseobacter gallaeciensis sp. nov., a new marine bacterium isolated from rearings and collectors of the scallop Pecten maximus (1998), Int. J. Syst. Bacteriol., 48, 537-542.
[Peng 2011] Peng, R.; Lin, J.; Wei, D. Co-expression of an organic solvent-tolerant lipase and its cognate foldase of Pseudomonas aeruginosa CS-2 and the application of the immobilized recombinant lipase (2011), Appl. Biochem. Biotechnol., 165, 926-937.
[Cai 2011] Cai, J.; Xie, Y.; Song, B.; Wang, Y.; Zhang, Z.; Feng, Y. Fervidobacterium changbaicum Lip1: identification, cloning, and characterization of the thermophilic lipase as a new member of bacterial lipase family V (2011), Appl. Microbiol. Biotechnol., 89, 1463-1473.
[Cho 2012] Cho, S.S.; Park, D.J.; Simkhada, J.R.; Hong, J.H.; Sohng, J.K.; Lee, O.H.; Yoo, J.C. A neutral lipase applicable in biodiesel production from a newly isolated Streptomyces sp. CS326 (2012), Bioprocess Biosyst. Eng., 35, :227-234.
[Ebrahimpour 2011] Ebrahimpour, A.; Rahman, R.N.; Basri, M.; Salleh, A.B. High level expression and characterization of a novel thermostable, organic solvent tolerant, 1,3-regioselective lipase from Geobacillus sp. strain ARM (2011), Biores. Technol., 102, 6972-6981.
[Christeller 2011] Christeller, J.T.; Amara, S.; Carriere, F. Galactolipase, phospholipase and triacylglycerol lipase activities in the midgut of six species of lepidopteran larvae feeding on different lipid diets (2011), J. Insect Physiol., 57, 1232-1239.
[Bian 2010] Bian, C.; Yuan, C.; Chen, L.; Meehan, E.; Jiang, L.; Huang, Z.; Lin, L.; Huang, M. Crystal structure of a triacylglycerol lipase from Penicillum expansum at 1.3 A determined by sulfur SAD (2010), Proteins Struct. Funct. Bioinform., 78, 1601-1605.
[Kordel 1991] Kordel, M.; Hofmann, B.; Schomburg, D.; Schmid, R.D. Extracellular lipase of Pseudomonas sp. strain ATCC 21808: purification, characterization, crystallization, and preliminary X-ray diffraction data (1991), J. Bacteriol., 173, 4836-4841.
[Schrag 1997] Schrag, J.D.; Li, Y.; Cygler, M.; Lang, D.; Burgdorf, T.; Hecht, H.J.; Schmid, R.; Schomburg, D.; Rydel, T.J.; Oliver, J.D.; Strickland, L.C.; Dunaway, C.M.; Larson, S.B.; Day, J.; McPherson, A. The open conformation of a Pseudomonas lipase (1997), Structure, 15, 187-202.
[Lu 2013] Lu, J.; Brigham, C.J.; Rha, C.; Sinskey, A.J. Characterization of an extracellular lipase and its chaperone from Ralstonia eutropha H16 (2013), Appl. Microbiol. Biotechnol., 97, 2443-2454.
[Gao 2014] Gao, C.; Lan, D.; Liu, L.; Zhang, H.; Yang, B.; Wang, Y. Site-directed mutagenesis studies of the aromatic residues at the active site of a lipase from Malassezia globosa (2014), Biochimie, 102, 29-36.
[Kumari 2015] Kumari, A.; Gupta, R. Functional characterization of a novel aspartic acid rich lipase, TALipC, from Trichosporon asahii MSR54: solvent-dependent enantio inversion during esterification of 1-phenylethanol (2015), Biotechnol. Lett., 37, 121-130.
[Ploier 2013] Ploier, B.; Scharwey, M.; Koch, B.; Schmidt, C.; Schatte, J.; Rechberger, G.; Kollroser, M.; Hermetter, A.; Daum, G. Screening for hydrolytic enzymes reveals Ayr1p as a novel triacylglycerol lipase in Saccharomyces cerevisiae (2013), J. Biol. Chem., 288, 36061-36072.
[Loo 2014] Loo, J.L.; Khoramnia, A.; Lai, O.M.; Long, K.; Ghazali, H.M. Mycelium-bound lipase from a locally isolated strain of Geotrichum candidum (2014), Molecules, 19, 8556-8570.
[Roussel 2014] Roussel, A.; Amara, S.; Nyyssölä, A.; Mateos-Diaz, E.; Blangy, S.; Kontkanen, H.; Westerholm-Parvinen, A.; Carrière, F.; Cambillau, C. A cutinase from Trichoderma reesei with a lid-covered active site and kinetic properties of true lipases (2014), J. Mol. Biol., 426, 3757-3772 .